Organism: Homo sapiens

Ligands in cell-cell communication lists:
Calcium: listed by MEBOCOST; metabolite channel
D-myo-Inositol 3,4,5,6-tetrakisphosphate: listed by MEBOCOST; metabolite channel

Receptor: ANO1
Protein name: Anoctamin-1